sophoricoside
Macaca mulatta, Comparative Toxicogenomics Database, MeSH C120642

Effects on cell and tissue processes:
- sophoricoside affects cholesterol metabolic process, in Plasma (PMID 33647205)
- [sophoricoside affects cholesterol metabolic process] which results in increased abundance of Cholesterol, in Plasma (PMID 33647205)
- sophoricoside results in decreased lipid biosynthetic process, in Liver (PMID 33647205)
